Cytochrome P450 monooxygenase asR2 (gene ASR2, UniProt A0A2U8U2M8, HMDBP12628); also called Xenovulene A biosynthesis cluster protein R2

Organism: Sarocladium sp. 'schorii'
EC: 1.-.-.-
Specific function: Cytochrome P450 monooxygenase; part of the gene cluster that mediates the biosynthesis of xenovulene A, an unusual meroterpenoid that has potent inhibitory effects on the human gamma-aminobutyrate A (GABAA) benzodiazepine receptor (PubMed:29773797). The first step of xenovulene A biosynthesis is the biosynthesis of 3-methylorcinaldehyde performed by the non-reducing polyketide synthase aspks1 (PubMed:17912413, PubMed:29773797, PubMed:20552126). The salicylate hydroxylase asL1 then catalyzes the oxidative dearomatization of 3-methylorcinaldehyde to yield a dearomatized hydroxycyclohexadione (PubMed:29773797). The 2-oxoglutarate-dependent dioxygenase asL3 further catalyzes the oxidative ring expansion to provide the first tropolone metabolite (PubMed:29773797). The cytochrome P450 monooxygenase asR2 allows the synthesis of tropolone hemiacetal (PubMed:29773797). In parallel, a previously unrecognised class of terpene cyclase, asR6, produces alpha-humulene from farnesylpyrophosphate (FPP) (PubMed:29773797). The putative Diels-Alderase asR5 probably catalyzes the formation of the tropolone-humulene skeleton by linking humulene and the polyketide moiety (PubMed:29773797). Oxidative-ring contractions catalyzed by asL4 and asL6 then processively remove carbon atoms from the polyketide to yield xenovulene A (PubMed:29773797).
Domains: p450 (PF00067)

Pathways:
terpenoid biosynthesis

Associated metabolites:
Benzodiazepine; Hemiacetal; Tropolone

Gene Ontology:
Biological process: terpenoid biosynthetic process
Cellular component: integral to membrane
Molecular function: iron ion binding; monooxygenase activity; heme binding; oxidoreductase activity, acting on paired donors, with incorporation or reduction of molecular oxygen

References:
PMID 17912413, PMID 29773797, PMID 9262310, PMID 20552126